CD45 signalling
Organism: Mus musculus
Source: CellChatDB v2

Ligand -> receptor pairs (+ joins subunits):
Ptprc -> Cd22 (cell-cell contact; PMID 12115612)
Ptprc -> Mrc1 (cell-cell contact; PMID 27601670, 10575006)

Ligand-side genes: Ptprc (Receptor-type tyrosine-protein phosphatase C)
Receptor genes: Cd22 (B-cell receptor CD22); Mrc1 (Macrophage mannose receptor 1)